Pathway figure: Molecular mechanisms of classic psychedelics
Paper: The Psychedelic Future of Post-Traumatic Stress Disorder Treatment. Tamar Glatman Zaretsky, et al. Curr Neuropharmacol. 2023 Nov 06;22(4). PMC10845102, F5
Possible Homo sapiens genes, matched automatically to the figure's text: DNASE1L3, DMTN, NTRK2, HTR1A, HTR2A, GNAO1, GNAI1, GNAI2, GNAI3, GNAT1, GNAT2, GNAT3, GNAZ, GNAS, GNAL, GNAQ, GNA11, GNA14, GNA15, GNA12, GNA13, FZD4, NMUR1, LPAR3, LGR6, MRGPRX3, MRGPRX4, GPR151, OXER1, GPRC6A, MRGPRX1, VN1R17P, GPR166P, GRM1, GRM2, GRM3, GRM4, GRM5, GRM6, GRM7, GRM8, CASR, GABBR1, GABBR2, GPR156, GPR158, GPR179, GPRC5A, GPRC5B, GPRC5C, GPRC5D, HSPG2, PLCE1, PLCZ1, PLCB1, PLCB2, PLCB3, PLCB4, PLCD1, PLCD3, PLCD4, PLCG1, PLCG2, BDNF, BDNF-AS, MTOR, RPTOR, PRRT2, PRKCA, PRKCB, PRKCD, PRKCE, PRKCG, PRKCH, PRKCI, PRKCQ, PRKCZ, PRKD3, EPHB2, MAPK1, MAPK3

Caption: Molecular mechanisms of classic psychedelics. Serotonergic psychedelics activate 5-hydroxytryptamine 2A (5-HT2A) receptors, causing glutamate release and alpha-amino-3-hydroxy-5-methyl-4-isoxazolepropionic acid (AMPA) potentiation. The resulting release of brain-derived neurotrophic factor (BDNF) activates tropomyosin-related kinase B (TrkB) receptors, ultimately resulting in activation of the mechanistic target of rapamycin complex 1 (mTORC1) signaling pathway and increasing expression of synaptic proteins [530]. Classic psychedelics also bind to the G protein-coupled receptors (GPCR) 5-HT2A receptors on the post-synaptic cell, activating downstream cascades. One of these cascades is the Gq-mediated response pathway, leading to production of phospholipase C (PLCβ) that catalyzes the production of second messengers inositol-1,4,5-trisphosphate (IP3) and diacylglycerol (DAG), in turn activating protein kinase C (PKC) and then extracellular signal-regulated kinase 1/2 (ERK1/2) to mobilize intracellular calcium and, eventually, changes in gene expression. This and other intracellular pathways are part of the pro-neuroplastic effects of classic psychedelics [531]
